TGFB enhances lung metastases despite suppressive effects on primary tumor formation
Transforming growth factor β signaling impairs Neu-induced mammary tumorigenesis while promoting pulmonary metastasis. Peter M. Siegel, et al. Proc Natl Acad Sci U S A. 2003 Jul 8;100(14):8430-8435. PMC166246, Fig. 5

TGF-β enhances lung metastases despite suppressive effects on primary tumor formation. The onset of Neu-induced mammary tumors is delayed by expression of an activated TβRI and accelerated by a dominant negative TβRII. However, activation of TGF-β signaling enhances extravasation of Neu-induced mammary tumor cells into lung tissue, which can be impaired by inhibition of the TGF-β pathway.

Text mining of the figure suggests these Homo sapiens genes: ERBB2, TGFB1, TGFB3, TGFB2
